The TWEAK–Fn14 cytokine–receptor axis: discovery, biology and therapeutic targeting
The TWEAK–Fn14 cytokine–receptor axis: discovery, biology and therapeutic targeting. Jeffrey A. Winkles. Nat Rev Drug Discov. ;7(5):411-425. PMC3018765, F7

TWEAK-dependent Fn14 signalling is likely to be the predominant mechanism inducing pathological effects in humans. This pathway could be blocked using various protein- or small molecule-based TWEAK- or Fn14-targeted drugs that prevent TWEAK binding to Fn14. Indeed, the first two therapeutic strategies listed under TWEAK-dependent Fn14 signalling have shown efficacy in several rodent models of human disease. Alternatively, one could use membrane-permeable drugs that prevent Fn14–TRAF (TNFR-associated factor) association or inhibit downstream signalling events, but in this case it may prove more difficult to achieve TWEAK–Fn14 axis specificity. It is also possible that in tissues where the Fn14 receptor is overexpressed and TWEAK levels are low, TWEAK-independent Fn14 signalling could contribute to certain disease pathologies. This pathway could be inhibited using an anti-Fn14 monoclonal antibody (mAb) that blocks receptor multimerization or disassociates preformed multimers. Alternatively, Fn14-targeted toxins delivered as fusion proteins or chemical conjugates could be used to kill Fn14-overexpressing cells. One could also target Fn14–TRAF association or downstream signalling events as mentioned in the main text.

Candidate Homo sapiens genes, from OCR of the figure and alias matching: TNFSF12, TRAF3, TNFRSF12A, TRAF5, TRAF4, TRAF7, TRAF1, TRAF6, TRAF2
